MNXR120352: reaction in the MetaNetX namespace

Reaction: 20-deoxo-20-dihydro-12,13-deepoxyrosamicin + dTDP + H(+) = dTDP-alpha-D-desosamine + tylactone
Mass and charge balanced.
Compounds:
- 20-deoxo-20-dihydro-12,13-deepoxyrosamicin (MNXM147746; metacycM:CPD-18072), C31H54NO7, charge 1, SMILES CC[C@H]1C[C@@H](C)C(=O)/C=C/C(C)=C/[C@H](C)[C@@H](CC)OC(=O)C[C@@H](O)[C@H](C)[C@H]1O[C@H]1O[C@H](C)C[C@H]([NH+](C)C)[C@H]1O
- dTDP (MNXM152; chebi:58369), C10H13N2O11P2, charge -3, SMILES CC1=CN([C@H]2C[C@H](O)[C@@H](COP(=O)([O-])OP(=O)([O-])[O-])O2)C(=O)NC1=O
- H(+) (MNXM1; mnx:PROTON), H, charge 1, SMILES [H+]
- dTDP-alpha-D-desosamine (MNXM1556; chebi:63260), C18H30N3O13P2, charge -1, SMILES CC1=CN([C@H]2C[C@H](O)[C@@H](COP(=O)([O-])OP(=O)([O-])O[C@H]3O[C@H](C)C[C@H]([NH+](C)C)[C@H]3O)O2)C(=O)NC1=O
- tylactone (MNXM7854; chebi:29700), C23H38O5, charge 0, SMILES CC[C@H]1C[C@@H](C)C(=O)/C=C/C(C)=C/[C@H](C)[C@@H](CC)OC(=O)C[C@@H](O)[C@H](C)[C@H]1O
EC numbers: 2.4.1

The same reaction in each source database:
- MetaCyc RXN-16752: dTDP-D-desosamine + tylactone => 20-deoxo-20-dihydro-12,13-deepoxyrosamicin + dTDP + H+
- ModelSEED rxn43987: dTDP-alpha-D-desosamine + Tylactone = dTDP + 20-deoxo-20-dihydro-12,13-deepoxyrosamicin
